Automatic matches of the figure's words to Homo sapiens gene names (unchecked): TNF, PAH, TNFRSF1A, UQCRFS1, RIPK1, RALBP1, KRR1, MAP3K7, NR2C2, IKBKG, CD40, ARHGEF7, ASCC1, H3P40, TRADD, TAB1, TAB2, TAB3, CHUK, RELA, SYT1, GORASP1, WNK1, IKBKB, IKBKE, TBK1

Caption: Mechanistic diagram of atmospheric pollutants inducing gastric cancer via oxidative stress. Atmospheric pollutants such as PM and PAHs lead to elevated ROS levels within mitochondria, subsequently causing DNA damage and double-strand breaks. Intracellular inflammatory mediators, including IL-6 and IL-8, can activate the NF-κB signaling pathway, resulting in the expression of cell proliferation and anti-apoptotic genes, collectively contributing to the development of gastric cancer. IL, interleukin; ILR, interleukin receptor; ILS, interleukin subtype; NF-κB, nuclear factor kappa-B; PAHs, polycyclic aromatic hydrocarbons; PM, particulate matter; ROS, reactive oxygen species; TNF-α, tumor necrosis factor-α
Paper: Current status and advances in research on the impact and mechanisms of atmospheric pollutants on gastric cancer: a narrative review. Chunbo Zhang, et al. Transl Cancer Res. 2026 Feb 10;15(2). PMC12971565, F2
Pathway figure: Mechanistic diagram of atmospheric pollutants inducing gastric cancer via oxidative stress
